Possible Homo sapiens genes, matched automatically to the figure's text: CCL2, CXCL8, CCL5

Caption: The proposed model for the signaling events in mature, human oligodendrocytes in response to B. burgdorferi. Upon exposure to the bacteria, signaling events mediated by an as yet unknown receptor(s) lead to activation of various pathways, but predominantly the MEK/ERK pathway, resulting in release of specific inflammatory mediators. Thickness of the lines for MAPK/NFkB pathways depicts the attributed signal strength. Activation of the MEK/ERK pathway also leads to increased p53 levels, with the mitochondrial arm of p53 playing a role in apoptosis. Dashed lines depict undetermined possibilities
Paper: The MEK/ERK Pathway is the Primary Conduit for Borrelia burgdorferi-Induced Inflammation and P53-Mediated Apoptosis in Oligodendrocytes. Geetha Parthasarathy, et al. Apoptosis. ;19(1):76-89. PMC3947362, Fig. 7
Pathway figure: The proposed model for the signaling events in mature, human oligodendrocytes in response to B. burgdorferi
